Reaction: NADH + H(+) + abieta-7,13-dien-18-al = abieta-7,13-dien-18-ol + NAD(+)
Mass and charge balanced.
Compounds:
- NADH (MNXM10; chebi:57945), C21H27N7O14P2, charge -2, SMILES NC(=O)C1=CN([C@@H]2O[C@H](COP(=O)([O-])OP(=O)([O-])OC[C@H]3O[C@@H](N4C=NC5=C4N=CN=C5N)[C@H](O)[C@@H]3O)[C@@H](O)[C@H]2O)C=CC1
- H(+) (MNXM1; mnx:PROTON), H, charge 1, SMILES [H+]
- abieta-7,13-dien-18-al (MNXM490943; chebi:29509), C20H30O, charge 0, SMILES CC(C)C1=CC2=CC[C@@H]3[C@](C)(CCC[C@@]3(C)C=O)[C@H]2CC1
- abieta-7,13-dien-18-ol (MNXM731892; chebi:29510), C20H32O, charge 0, SMILES CC(C)C1=CC2=CC[C@H]3[C@](C)(CO)CCC[C@]3(C)[C@H]2CC1
- NAD(+) (MNXM8; chebi:57540), C21H26N7O14P2, charge -1, SMILES NC(=O)C1=CC=C[N+]([C@@H]2O[C@H](COP(=O)([O-])OP(=O)([O-])OC[C@H]3O[C@@H](N4C=NC5=C4N=CN=C5N)[C@H](O)[C@@H]3O)[C@@H](O)[C@H]2O)=C1

The same reaction in each source database:
- ModelSEED: NAD + Abietol = NADH + H+ + Abietal

Names: alcohol dehydrogenase [NAD(P)+]; ALCOHOL-DEHYDROGENASE-NADP+-RXN.c.metaexp.CPD-8691_CPD-8693_NAD_NADH; alcohol dehydrogenase [NAD(P)]; alcohol:NAD(P)+ oxidoreductase; aldehyde reductase (NADPH/NADH); retinal reductase; alcohol dehydrogenase [NAD(P)(+)]
EC numbers: 1.1.1.71 (alcohol dehydrogenase [NAD(P)(+)])
Source identifiers: ModelSEED rxn36225
MetaNetX MNXR181551
